Reaction: UDP + Pravastatin glucuronide = UDP-alpha-D-glucuronate + pravastatin sodium
Mass and charge balanced.

The same reaction in each source database:
- BiGG: H+ + UDP C9H11N2O12P2 + Pravastatin glucuronide = UDP-D-glucuronate + Pravastatin

Names: Glucuronidation of pravastatin in hepatocytes

Source identifiers: BiGG PVSGLUChc
MetaNetX MNXR162420
